Heterotrimeric G protein complex (GNAS-L, GNB5, GNG10)
Homo sapiens, CORUM

GNAS is alternatively spliced, the variant in this complex is GNAS-L.

Synonyms: GNAS-L-GNB5-GNG10 complex; G protein alpha-beta-gamma trimer; G-protein alpha(s)-L-beta5-gamma10 complex
Functions: heterotrimeric G-protein complex; signal transduction; regulation of G protein-coupled receptor signaling pathway
Cell line: Sf9 cells
Purification: coimmunoprecipitation
Reference: PMID 25733868

Subunits (3):
- GNG10 (G protein subunit gamma 10): Guanine nucleotide-binding protein G(I)/G(S)/G(O) subunit gamma-10
- GNB5 (G protein subunit beta 5): Guanine nucleotide-binding protein subunit beta-5
- GNAS (GNAS complex locus): Guanine nucleotide-binding protein G(s) subunit alpha isoforms short
